MNXR197960: 1,2-dihydrovomilenine 19,20-reductase

Reaction: 17-O-acetylnorajmaline (MNXM1371390) + NADP(+) (MNXM5) = 1,2-dihydrovomilenine (MNXM1371404) + H(+) (MNXM1) + NADPH (MNXM738702)
Mass and charge balanced.
EC numbers: 1.3.1.73 (1,2-dihydrovomilenine 19,20-reductase)

The same reaction in each source database:
- MetaCyc 1.3.1.73-RXN: 17-O-acetylnorajmaline + NADP+ <= 1,2-dihydrovomilenine + NADPH + H+
